MNXR120528: 3-hydroxybenzoate 6-monooxygenase

Reaction: NADH (MNXM10) + 3-hydroxy-5-methyl-benzoate (MNXM164233) + H(+) (MNXM1) + O2 (MNXM735438) = 3-methylgentisate (MNXM36650) + NAD(+) (MNXM8) + H2O (WATER)
Mass and charge balanced.
EC numbers: 1.14.13.24 (3-hydroxybenzoate 6-monooxygenase)

The same reaction in each source database:
- MetaCyc RXN-16950: 3-hydroxy-5-methyl-benzoate + dioxygen + NADH + H+ => 3-methylgentisate + H2O + NAD+
- ModelSEED rxn42426: NADH + O2 + H+ + 3-hydroxy-5-methyl-benzoate = H2O + NAD + 3-methylgentisate
